# salivary.gland
Organism: Homo sapiens
Source: TFcensus, tissue

Members (17):
- ELF5, FOXC1, IRF8, MEIS1, MEIS2, NFIB, NPAS2, NR4A2, RUNX3, SOX10, SOX9, STAT1, TFAP2A, TFCP2L1, TP63, XBP1, ZBTB1